MNXR181878: aldehyde dehydrogenase [NAD(P)+]

Reaction: NADH (MNXM10) + (8Z,11Z,14Z)-eicosatrienoate (MNXM1370278) = levopimaradienal (MNXM734867) + NAD(+) (MNXM8) + H2O (WATER)
Not balanced or not checked.
Compounds:
- NADH (MNXM10; chebi:57945), C21H27N7O14P2, charge -2, SMILES NC(=O)C1=CN([C@@H]2O[C@H](COP(=O)([O-])OP(=O)([O-])OC[C@H]3O[C@@H](N4C=NC5=C4N=CN=C5N)[C@H](O)[C@@H]3O)[C@@H](O)[C@H]2O)C=CC1
- (8Z,11Z,14Z)-eicosatrienoate (MNXM1370278; chebi:71589), C20H33O2, charge -1, SMILES CCCCC/C=C\C/C=C\C/C=C\CCCCCCC(=O)[O-]
- levopimaradienal (MNXM734867; metacycM:CPD-8707), C20H30O, charge 0, SMILES CC(C)C1=CC[C@H]2C(=C1)CCC1[C@]2(C)CCC[C@@]1(C)C=O
- NAD(+) (MNXM8; chebi:57540), C21H26N7O14P2, charge -1, SMILES NC(=O)C1=CC=C[N+]([C@@H]2O[C@H](COP(=O)([O-])OP(=O)([O-])OC[C@H]3O[C@@H](N4C=NC5=C4N=CN=C5N)[C@H](O)[C@@H]3O)[C@@H](O)[C@H]2O)=C1
- H2O (WATER; mnx:WATER), H2O, charge 0, SMILES [H]O[H]
EC numbers: 1.2.1.5 (aldehyde dehydrogenase [NAD(P)(+)])

The same reaction in each source database:
- ModelSEED rxn36567 (aldehyde dehydrogenase [NAD(P)+]; ALDEHYDE-DEHYDROGENASE-NADORNOP+-RXN.c.metaexp.CPD-8120_CPD-8707_NAD_NADH; ALDH; aldehyde:NAD(P)+ oxidoreductase): H2O + NAD + 2 H+ + levopimaradienal = NADH + 8,11,14-Icosatrienoate
